MNXR120368: reaction in the MetaNetX namespace

Reaction: 1,2-dihydro-beta-NADP (MNXM162728) + Acceptor (MNXM8975) = a reduced two electron carrier (MNXM36) + NADP(+) (MNXM5)
Not balanced or not checked.

The same reaction in each source database:
- MetaCyc RXN-16769: NADP+ + a reduced two electron carrier = 1,2-dihydro-beta-NADP + an oxidized electron carrier + H+
- ModelSEED rxn43351: NADP + Donor-H2 = H+ + Acceptor + 1,2-dihydro-beta-NADP
